Transcription factor: STAT2 (signal transducer and activator of transcription 2)
Species: Homo sapiens
Database: CollecTRI
Content: signed transcription factor to target gene interactions collected from curated and text-mined resources

Activated targets (24):
- CCL19 (C-C motif chemokine ligand 19): CytReg; PMID 17182562
- CCL2 (C-C motif chemokine ligand 2): CytReg, ExTRI, TRRUST; PMID 17167270, 20233899
- CFB (complement factor B): TFactS; PMID 16689942
- CLDN4 (claudin 4): TFactS; PMID 16689942, 17651017
- DES (desmin): TFactS; PMID 16689942
- DGKE (diacylglycerol kinase epsilon): TFactS; PMID 16689942
- IFIT3 (interferon induced protein with tetratricopeptide repeats 3): ExTRI, TFactS, TRRUST; PMID 19351818, 20137113, 20403236, 21056555
- IFNA1 (interferon alpha 1): ExTRI, NTNU curated, TRRUST; PMID 15827155, 22280068
- IGF1 (insulin like growth factor 1): TFactS; PMID 20378540
- IL12A (interleukin 12A): CytReg; PMID 19164128
- IL20RA (interleukin 20 receptor subunit alpha): TFactS; PMID 16689942
- IL21 (interleukin 21): CytReg, ExTRI, TFactS; PMID 15178704
- IL27 (interleukin 27): CytReg; PMID 20083668
- IRF1 (interferon regulatory factor 1): DoRothEA-A, ExTRI, HTRI, TFactS, TRRUST; PMID 8621447, 8647845, 9218597
- IRF7 (interferon regulatory factor 7): TFactS; PMID 12768031
- JUND (JunD proto-oncogene, AP-1 transcription factor subunit): TFactS; PMID 16689942
- MCL1 (MCL1 apoptosis regulator, BCL2 family member): GEREDB; PMID 19609277
- MSR1 (macrophage scavenger receptor 1): TFactS; PMID 16689942
- NMBR (neuromedin B receptor): TFactS; PMID 16689942
- NOS2 (nitric oxide synthase 2): ExTRI, TRRUST; PMID 12586443, 17997753
- OAS1 (2'-5'-oligoadenylate synthetase 1): ExTRI, NTNU curated; PMID 22305621
- PIN1P1 (peptidylprolyl cis/trans isomerase, NIMA-interacting 1 pseudogene 1): TFactS; PMID 16689942
- PTGS2 (prostaglandin-endoperoxide synthase 2): TRRUST; PMID 12586443
- SERPINE1 (serpin family E member 1): ExTRI, NTNU curated; PMID 9427542

Repressed targets (2):
- CXCL8 (C-X-C motif chemokine ligand 8): ExTRI, TFactS; PMID 18370868
- SCARB1 (scavenger receptor class B member 1): ExTRI, GEREDB, TRRUST; PMID 17998316

Targets with no sign in the literature, counted as activated by default (24):
- ANKRD1 (ankyrin repeat domain 1): ExTRI; PMID 22626811
- CBL (Cbl proto-oncogene): ExTRI; PMID 11704862
- CREBBP (CREB binding lysine acetyltransferase): ExTRI; PMID 22198284
- EIF2AK2 (eukaryotic translation initiation factor 2 alpha kinase 2): ExTRI; PMID 12954221
- HGF (hepatocyte growth factor): GEREDB; PMID 18835816
- HLA-E (major histocompatibility complex, class I, E): ExTRI; PMID 17579067
- IFIT2 (interferon induced protein with tetratricopeptide repeats 2): ExTRI, NTNU curated; PMID 15194680
- IFNB1 (interferon beta 1): ExTRI; PMID 15194680
- IFNG (interferon gamma): ExTRI; PMID 21178011, 9218597
- IGF2 (insulin like growth factor 2): GEREDB; PMID 18835816
- IL6 (interleukin 6): ExTRI; PMID 20233899
- IRF9 (interferon regulatory factor 9): ExTRI; PMID 23916490
- JUN (Jun proto-oncogene, AP-1 transcription factor subunit): ExTRI; PMID 15194680
- KRT27 (keratin 27): ExTRI; PMID 21498520
- ME3 (malic enzyme 3): ExTRI; PMID 21498520
- NFKB2 (nuclear factor kappa B subunit 2): ExTRI; PMID 22198284
- P2RY4 (pyrimidinergic receptor P2Y4): ExTRI; PMID 21399658
- PML (PML nuclear body scaffold): DoRothEA-A, ExTRI, HTRI, TRRUST; PMID 17062732
- RCAN1 (regulator of calcineurin 1): TRRUST; PMID 22426484
- SAMHD1 (SAM and HD domain containing deoxynucleoside triphosphate triphosphohydrolase 1): ExTRI; PMID 15123634
- SCARB2 (scavenger receptor class B member 2): TRRUST; PMID 17998316
- SIRPA (signal regulatory protein alpha): ExTRI; PMID 7963529
- STAT1 (signal transducer and activator of transcription 1): TRRUST; PMID 21498520
- TGFA (transforming growth factor alpha): ExTRI; PMID 22906315
